Organism: Bos taurus
Type: enzyme
General function: Involved in protein binding
Specific function: Probable adapter protein that bind to and organize the subcellular localization of a variety of membrane proteins containing some PDZ recognition sequence. Involved in the clustering of various receptors, possibly by acting at the receptor internalization level. Plays a role in synaptic plasticity by regulating the trafficking and internalization of AMPA receptors. May be regulated upon PRKCA activation. May regulate ASIC1/ASIC3 channel. Regulates actin polymerization by inhibiting the actin-nucleating activity of the Arp2/3 complex; the function is competetive with nucleation promoting factors and is linked to neuronal morphology regulation and AMPA receptor (AMPAR) endocytosis. Via interaction with the Arp2/3 complex involved in regulation of synaptic plasicity of excitatory synapses and required for spine shrinkage during long-term depression (LTD). Involved in regulation of astrocyte morphology, antagonistic to Arp2/3 complex activator WASL/N-WASP function (By similarity).

## Associated metabolites
D-Glutamic acid

Protein: PRKCA-binding protein (gene PICK1, UniProt Q2T9M1, BMDBP01091)